Pathway figure: Canonical catalytic cycle for the classical Heck reaction, highlighting the competing 2,1- and 1,2-insertion pathways that lead to the linear and branched products, respectively
Paper: Gold Is Not
Palladium: Linear Selectivity in Gold-Catalyzed
Heck-Type Arylation via an Allylic Deprotonation–Coupling (ADC)
Mechanism. Kaveh Farshadfar, et al. Inorg Chem. 2025 Oct 29;64(44). PMC12606697, F1
Candidate Homo sapiens genes, from OCR of the figure and alias matching: ARX, AR, NME2, AGL

Caption: (a) Canonical catalytic cycle for the classical Heck reaction, highlighting the competing 2,1- and 1,2-insertion pathways that lead to the linear and branched products, respectively. (b) Proposed mechanism for the gold-catalyzed arylation of alkenes reported by Patil and co-workers. (c) Alternative mechanism introduced in this work, involving allylic deprotonation followed by C–C coupling via reductive elimination
